# PLA2G4A
Type: protein
Organism: Homo sapiens
Identifier: P47712
Protein name: Cytosolic phospholipase A2

Curated causal relations that act on it:
- arachidonic acid (small molecule) up-regulates PLA2G4A (indirect).
  Evidence (PMID 15878913; Homo sapiens): AA increases PC-3 prostate tumor cell growth, total DNA content and endogenous PGE 2 levels via induction of c-fos , cPLA 2 and cox-2 mRNA transcription.
- ERK1/2 (protein family: MAPK3, MAPK1) up-regulates PLA2G4A by phosphorylation.
  Evidence (PMID 8381049; Homo sapiens; inferred from 70% family members): Activated map kinase phosphorylates cpla2 at ser-505, causing increased enzymatic activity of cpla2, which is only realized upon translocation of cpla2 to the membrane.
- Gbeta (protein family: GNB5, GNB3, GNB1, GNB2, GNB4) up-regulates PLA2G4A by phosphorylation.
  Evidence (PMID 8381049; Homo sapiens; inferred from 70% family members): Activated map kinase phosphorylates cpla2 at ser-505, causing increased enzymatic activity of cpla2, which is only realized upon translocation of cpla2 to the membrane.
- MAPK14 (Mitogen-activated protein kinase 14) up-regulates the activity of PLA2G4A by phosphorylation at Ser505 (LNTSYPLsPLSDFAT).
  Evidence (PMID 8910365; Homo sapiens, blood platelet): These results provide the first direct evidence that p38 kinase is responsible for cpla2 phosphorylation in sfllrn-stimulated platelets and is involved in the early phosphorylation of cpla2 in thrombin-stimulated platelets
- MAPK3 (Mitogen-activated protein kinase 3) up-regulates PLA2G4A by phosphorylation at Ser505 (LNTSYPLsPLSDFAT).
  Evidence (PMID 8381049; Homo sapiens): Activated map kinase phosphorylates cpla2 at ser-505, causing increased enzymatic activity of cpla2, which is only realized upon translocation of cpla2 to the membrane.
- MAPKAPK5 (MAP kinase-activated protein kinase 5) up-regulates the activity of PLA2G4A by phosphorylation at Ser727 (RQNPSRCsVSLSNVE).
  Evidence (PMID 10978317; Homo sapiens, HEK-293 cell, HeLa cell): The p38-activated protein kinases MNK1, MSK1, and PRAK1 phosphorylate cPLA2 in vitro uniquely on Ser-727. By using Chinese hamster ovary, HeLa, and HEK293 cells stably transfected with wild type and phosphorylation site mutant forms of cPLA2, we show that phosphorylation of cPLA2 at both Ser-505 and Ser-727 and elevation of Ca(2+) leads to its activation in agonist-stimulated cells.
- MKNK1 (MAP kinase-interacting serine/threonine-protein kinase 1) up-regulates the activity of PLA2G4A by phosphorylation at Ser727 (RQNPSRCsVSLSNVE).
  Evidence (PMID 10978317; Homo sapiens, HEK-293 cell): The results suggest that MNK1 or a closely related kinase is responsible for in vivo phosphorylation of cPLA2 on Ser-727.
- PRKCA (Protein kinase C alpha type) up-regulates PLA2G4A by phosphorylation.
  Evidence (PMID 16963226; Homo sapiens): Pkcalfa, but not pkcbeta, is the predominant cpkc isoenzyme required for cpla2 protein phosphorylation and maximal induction of cpla2 enzymatic activity.
- PRKCZ (Protein kinase C zeta type) up-regulates the activity of PLA2G4A by phosphorylation at Thr376 (GSKFFMGtVVKKYEE).
  Evidence (PMID 32559461; Homo sapiens, BTO:0006398): To further evaluate cPLA2 as a candidate substrate for PKCζ, we developed a custom antibody recognizing the cPLA2 T376 phosphorylation site. Specificity was validated in both serum starved/stimulated samples
- RPS6KA5 (Ribosomal protein S6 kinase alpha-5) up-regulates the activity of PLA2G4A by phosphorylation at Ser727 (RQNPSRCsVSLSNVE).
  Evidence (PMID 10978317; Homo sapiens, HEK-293 cell): Serine 727 phosphorylation and activation of cytosolic phospholipase A2 by MNK1-related protein kinases.
- calcium(2+) (small molecule) up-regulates PLA2G4A by relocalization.
  Evidence (PMID 9430701; Homo sapiens): Cytosolic phospholipase a2 (cpla2) is a calcium-sensitive 85-kda enzyme that hydrolyzes arachidonic acid-containing membrane phospholipids to initiate the biosynthesis of eicosanoids and platelet-activating factor, potent inflammatory mediators. The calcium-dependent activation of the enzyme is mediated by an n-terminal c2 domain, which is responsible for calcium-dependent translocation of the enzyme to membranes and that enables the intact enzyme to hydrolyze membrane-resident substrates. cytosolic phospholipase a2 (cpla2) associates with natural membranes in response to physiological increases in ca2+, resulting in the selective hydrolysis of arachidonyl phospholipids.
  Evidence (PMID 8027085; Homo sapiens): Cytosolic phospholipase a2 (cpla2) is a calcium-sensitive 85-kda enzyme that hydrolyzes arachidonic acid-containing membrane phospholipids to initiate the biosynthesis of eicosanoids and platelet-activating factor, potent inflammatory mediators. The calcium-dependent activation of the enzyme is mediated by an n-terminal c2 domain, which is responsible for calcium-dependent translocation of the enzyme to membranes and that enables the intact enzyme to hydrolyze membrane-resident substrates. cytosolic phospholipase a2 (cpla2) associates with natural membranes in response to physiological increases in ca2+, resulting in the selective hydrolysis of arachidonyl phospholipids.
- MAPK1 (Mitogen-activated protein kinase 1) acts, with unknown effect, on PLA2G4A by phosphorylation at Ser505 (LNTSYPLsPLSDFAT).
  Evidence (PMID 9468497; Homo sapiens, HeLa cell): The inhibitor of the 38-kda stress-activated protein kinase (p38(mapk)), sb 203580, reduced phosphorylation of both ser-505 and ser-727 by 50 and 60%, respectively, in thrombin-stimulated platelets.